Regulon: Cbei_4343 regulon
Species: Clostridium kluyveri DSM 555
Database: RegPrecise 3
Biological process: Multidrug resistance; Multidrug efflux
Regulator family: GntR/Others
Regulator locus tag: CKL_0385
Regulog: Cbei_4343 - Clostridia-1
Regulator type: Transcription factor
Size: 3 genes in 1 operons
Method: comparative genomics reconstruction; positions are relative to the first gene's start codon

Regulated operons:
- Cbei_4343-BH0652-BH0653. Site: TGTGAACATTGTATATATTATATATATACAATGTTCACA at -51 (score 8.2). Genes: Cbei_4343 (CKL_0385): Transcriptional regulator, GntR family; BH0652 (CKL_0384): ABC-type multidrug transport system, ATPase component; BH0653 (CKL_0383): ABC-type multidrug transport system, permease component.
